Type: protein
Organism: Homo sapiens

Curated causal relations that act on it:
- NfKb-p65/p50 (complex: NFKB1, RELA) increases the expression of [this protein] by transcriptional regulation (indirect).
  Evidence (PMID 19258503; Homo sapiens, T-lymphoma cell line): We show that inhibition of constitutively active NF-kappaB causes down-regulation of [this protein] (FHC) that leads to an increase of free intracellular iron, which, in turn, induces massive generation of ROS.
- ATF1 (Cyclic AMP-dependent transcription factor ATF-1) represses the expression of [this protein] by transcriptional regulation (indirect).
  Evidence (PMID 17565989; Homo sapiens): Here we found that ATF1 (activating transcription factor 1) is a transcriptional repressor of the ferritin H ARE.

Regulated entity: FTH1
Identifier: P02794
Protein name: Ferritin heavy chain